# C1x-C2x:*-*:C2y+N1y-C2y+N2y; N1y-N2y:*-*:C1a+C1x+C1y-C1a+C2x+C1y
KEGG reaction class RC03091 (atom-type changes at the reaction centre, the different atoms and the matched atoms)

[Substrate-product pairs]
  Agroclavine / 6,8-Dimethyl-6,7,8,9-tetradehydroergoline

[Reactions]
  Agroclavine + NADP+ <=> 6,8-Dimethyl-6,7,8,9-tetradehydroergoline + NADPH + H+ (R10229)
